Calvin cycle in Chlorobium limicola (strain DSM 245 / NBRC 103803 / 6330)

Class: Carbohydrate biosynthesis

Member: Fructose-1,6-bisphosphatase class 1, gene fbp (Clim_0557), UniProt B3EGL2, EC 3.1.3.11
  beta-D-fructose 1,6-bisphosphate + H2O = beta-D-fructose 6-phosphate + phosphate [RHEA:11064]
  Cofactors: Mg(2+)
  Location: Cytoplasm
  Evidence for the pathway: by sequence model
